SynGO synapse annotation of Cask
GO-CAM causal activity model. Organism: Rattus norvegicus.
Rationale: Figure 4. Subcellular localization of CASK by immunogold EM in rat brain shows both presynaptic (a separate annotation was made for this) and postsynaptic localization. CASK seems enriched, but not exclusively located, at membranes. Authors remark that CASK is present in synapses but not synapse specific; "However, CASK is not exclusively localized in synapses; it is also present at nonsynaptic plasma membranes and in intracellular compartments. CASK may therefore be present at a variety of membrane domains in neurons, and its compartmentalization between membrane and cytoplasm may be dynamically regulated.". Experimental description: "For electron microscopy, pentobarbital-anesthetized (60 mg/kg) male Sprague-Dawley rats (250-350 g) were perfused intraaortically with mixed aldehyde fixatives..." (p.140) "CASK (CASK-FYG) antibodies ... were raised in rabbits against the synthetic peptide CFYGDPPEELPDFSED, corresponding to amino acids 320-334 of CASK"

Annotated activities:
1. activity of Cask [electron microscopy, immunodetection assay: PMID 9660869]
   occurs in: postsynapse (part of glutamatergic synapse (part of brain)) [PMID 9660869]

Gene products: Cask